hordatine biosynthesis

Source: MetaCyc pathway diagram

Identifier: PWY-6448

Processes:
1. hydrogen peroxide + 2 4-coumaroylagmatine => hordatine A + 2 H2O
2. agmatine + 4-coumaroyl-CoA => coenzyme A + 4-coumaroylagmatine + H+
   catalysed by: agmatine coumaroyltransferase (needs or is activated by 3-mercapto-1,2-propanediol, 2-mercaptoethanol) (inhibited by zinc sulfate, L-dithiothreitol, manganese chloride, copper sulfate)
